FBXL22: pathway-derived functional interactions
Reactome functional interaction network. Organism: Homo sapiens.

FBXL22 acts on [catalysis, same complex, shared input] UBE2A.
FBXL22 acts on and is acted on by [catalysis, same complex, shared input] CCDC22, COMMD1, CUL1, DCUN1D3, RBX1, RPS27A, SKP1, UBA52, UBB, UBC.
FBXL22 acts on and is acted on by [catalysis, shared input] BTRC, CCNF, DTX3L, FBXL12, FBXL13, FBXL14, FBXL15, FBXL16, FBXL18, FBXL19, FBXL20, FBXL21P, FBXL3, FBXL4, FBXL5, FBXL7, FBXL8, FBXO10, FBXO11, FBXO15, FBXO17, FBXO2, FBXO21, FBXO22, FBXO27, FBXO30, FBXO31, FBXO32, FBXO4, FBXO40, FBXO41, FBXO44, FBXO6, FBXO7, FBXO9, FBXW10, FBXW11, FBXW12, FBXW2, FBXW4, FBXW5, FBXW7, FBXW8, FBXW9, HECTD2, HERC5, HERC6, HUWE1, LMO7, LONRF1, MIB2, MYLIP, NEDD4L, RBBP6, RBCK1, RLIM, RNF114, RNF115, RNF144B, RNF19A, RNF19B, RNF213, RNF217, SIAH1, SIAH2, SKP2, SMURF2, SPSB1, TRIM21, TRIM36, TRIM69, TRIP12, UBR2, UNKL, WSB1, ZNRF1, ZNRF2.
FBXL22 is acted on by [catalysis, inhibition, same complex, shared input] DCUN1D1, NEDD8, UBE2M.
FBXL22 is acted on by [catalysis] COPS2, COPS3, COPS4, COPS5, COPS6, COPS7A, COPS7B, COPS8, GPS1.
FBXL22 is functionally linked, without direction, to [same complex, shared input] CAND1.